A compound

Properties
* Formula: C16H34N4O4
* Exact mass: 346.258
* Mol weight: 346.4656

The compound described above: Istamycin C0
KEGG compound C17994

Cross-references
* PubChem: 96024214
* ChEBI: 81445
* NIKKAJI: J122.679G
